MRPL34
Organism: Homo sapiens
Identifier: Q9BQ48
Protein name: Large ribosomal subunit protein bL34m

Regulation collected from pathway and interaction resources:
- Binding partners, no direction known: APP [HINT, InnateDB; PMID 21244100, 21832049]

Intercellular roles and location: intracellular